MNXR130639: cruzipain

Reaction: FSKQ-N-(2,4-dinitrophenyl)ethylenediamine (MNXM162473) + 2-Aminobenzoyl-HLR (MNXM164108) = 2-Aminobenzoyl-HLRFSKQ-N-(2,4-dinitrophenyl)ethylenediamine (MNXM165731) + H2O (WATER)
Not balanced or not checked.
EC numbers: 3.4.22.51 (cruzipain)

The same reaction in each source database:
- SABIO-RK 11606: H2O + 2-Aminobenzoyl-HLRFSKQ-N-(2,4-dinitrophenyl)ethylenediamine = 2-Aminobenzoyl-HLR + FSKQ-N-(2,4-dinitrophenyl)ethylenediamine
